UNC45A (unc-45 homolog A (C. elegans))
Signalling relations curated in SPIKE. Organism: Homo sapiens.

Interacts with: GSTK1 (Y2H) [PMID 17145710, 17353931]; ILK (Y2H) [PMID 17145710]; PHLDA3 (Y2H) [PMID 17145710, 17353931]; SMAD9 (Y2H) [PMID 15231748]; WRAP73 (Y2H) [PMID 17145710]; PTP4A3 (Y2H) [PMID 17145710, 17353931]; BRF2 (Y2H) [PMID 17145710, 17353931]